MNXR147144: glyceraldehyde-3-phosphate dehydrogenase (NADP(+))

Reaction: glyceraldehyde 3-phosphate (MNXM1372044) + NADP(+) (MNXM5) + H2O (WATER) = 4 H(+) (MNXM1) + (2R)-3-phosphoglycerate (MNXM727604) + NADPH (MNXM738702)
Mass and charge balanced.
Compounds:
- glyceraldehyde 3-phosphate (MNXM1372044; chebi:17138), C3H7O6P, charge 0, SMILES O=CC(O)COP(=O)(O)O
- NADP(+) (MNXM5; chebi:58349), C21H25N7O17P3, charge -3, SMILES NC(=O)C1=CC=C[N+]([C@@H]2O[C@H](COP(=O)([O-])OP(=O)([O-])OC[C@H]3O[C@@H](N4C=NC5=C4N=CN=C5N)[C@H](OP(=O)([O-])[O-])[C@@H]3O)[C@@H](O)[C@H]2O)=C1
- H2O (WATER; mnx:WATER), H2O, charge 0, SMILES [H]O[H]
- H(+) (MNXM1; mnx:PROTON), H, charge 1, SMILES [H+]
- (2R)-3-phosphoglycerate (MNXM727604; chebi:58272), C3H4O7P, charge -3, SMILES O=C([O-])[C@H](O)COP(=O)([O-])[O-]
- NADPH (MNXM738702; chebi:57783), C21H26N7O17P3, charge -4, SMILES NC(=O)C1=CN([C@@H]2O[C@H](COP(=O)([O-])OP(=O)([O-])OC[C@H]3O[C@@H](N4C=NC5=C4N=CN=C5N)[C@H](OP(=O)([O-])[O-])[C@@H]3O)[C@@H](O)[C@H]2O)C=CC1
EC numbers: 1.2.1.9 (glyceraldehyde-3-phosphate dehydrogenase (NADP(+)))

The same reaction in each source database:
- BiGG GD3P2: 3-Phospho-D-glycerate + 2 H+ + Nicotinamide adenine dinucleotide phosphate - reduced = Glyceraldehyde 3-phosphate + H2O H2O + Nicotinamide adenine dinucleotide phosphate
- SABIO-RK 10272: H2O + NADP+ + Glyceraldehyde 3-phosphate = Glycerate 3-phosphate + H+ + NADPH
